Scott2024 - Genome-scale metabolic model of Clostridium luticellarii (BioModels MODEL2411260001): beta-Alanine metabolism
Organism: Clostridium luticellarii
3 reactions.
The model assigns no subsystems; reactions are grouped by the KEGG pathway of their KEGG reaction, so a group may be only a fragment of its pathway.

reaction | equation | compartment | EC | gene rule | PMID
ABUTD: Aminobutyraldehyde dehydrogenase | 4-Aminobutanal + H2O + NAD+ -> 4-Aminobutanoate + 2 H+ + NADH | cytosol | 1.2.1.19, 1.2.1.3, 1.2.1.- | - | -
ASP1DC: Aspartate 1-decarboxylase | L-Aspartate + H+ -> Beta-Alanine + CO2 | cytosol | 4.1.1.15, 4.1.1.11 | - | -
PANTS: Pantothenate synthase | Beta-Alanine + ATP + (R)-Pantoate -> AMP + H+ + (R)-Pantothenate + Diphosphate | cytosol | 6.3.2.1 | - | -